Arsenic
Laeonereis acuta, Comparative Toxicogenomics Database, MeSH D001151

Interactions in context:
- [titanium dioxide co-treated with Arsenic] results in increased activity of GSR protein (PMID 27234316)

Effects on cell and tissue processes:
- [titanium dioxide co-treated with Arsenic] results in increased cellular response to DNA damage stimulus (PMID 27234316)
- [titanium dioxide co-treated with Arsenic] results in increased lipid catabolic process (PMID 27234316)
- [titanium dioxide co-treated with Arsenic] results in increased reactive oxygen species biosynthetic process (PMID 27234316)
